Pathway figure: Main biological pathways for cytidine synthesis in E
Paper: Increased distribution of carbon metabolic flux during de novo cytidine biosynthesis via attenuation of the acetic acid metabolism pathway in Escherichia coli. Tong Ye, et al. Microb Cell Fact. 2025;24(NA). PMC11792562, F1
Possible Homo sapiens genes, matched automatically to the figure's text: CMPK2, SLC25A1, ACHE, F11, PTCRA, CUX1, NPPA, MATN1, CDA, SOST, MMP19

Caption: Main biological pathways for cytidine synthesis in E. coli. Precursor synthesis is divided into the pentose phosphate pathway, glycolysis, and the TCA cycle, which provide the necessary precursors for cytidine synthesis. UMP synthesis primarily involves the production of uridylic acid (UMP). The cytidine synthesis pathway utilizes UMP as a precursor to synthesize cytidine. The boxed section in the figure highlights the gene editing aspect of this study, with the red X indicating the site of knockout [17]
